serine/threonine-protein kinase Nek7
KEGG ortholog K20876
Symbol: NEK7
EC: 2.7.11.34

Pathways:
NOD-like receptor signaling pathway (map04621)

Functional classification:
KEGG Orthology (KO) > Brite Hierarchies > Protein families: metabolism > Protein kinases
KEGG Orthology (KO) > Brite Hierarchies > Protein families: genetic information processing > Chromosome and associated proteins
Enzymes > 2. Transferases > 2.7  Transferring phosphorus-containing groups > 2.7.11  Protein-serine/threonine kinases > 2.7.11.34  NEK6-subfamily protein kinase
Protein kinases > Serine/threonine kinases: Other > NEK family
Chromosome and associated proteins > Eukaryotic type > Centrosome formation proteins > Spindle formation proteins

Genes in model organisms:
Homo sapiens (human): NEK7
Mus musculus (house mouse): Nek7
Caenorhabditis elegans (nematode): nekl-3
Rattus norvegicus (rat): Nek7
Danio rerio (zebrafish): nek7

Cross-references:
TC: 1.I.1.1

References:
Kimura M and Okano Y. Identification and assignment of the human NIMA-related protein kinase 7 gene (NEK7) to human chromosome 1q31.3. Cytogenet Cell Genet 94:33-8 (2001) doi:10.1159/000048779
